Saccharomyces cerevisiae S288C: enzymatic reactions outside pathways, EC 5.2

Source: YeastPathways

Reactions:
- a [protein]-L-proline (ω = 180) <=> a [protein]-L-proline (ω = 0) (EC 5.2.1.8; PEPTIDYLPROLYL-ISOMERASE-RXN)
   enzyme: peptidyl-prolyl cis-trans isomerase (PPIase), encoded by FPR2 (YDR519W), FPR1 (YNL135C), FPR3 (YML074C), FPR4 (YLR449W)
   enzyme: peptidylprolyl isomerase, encoded by CPR4 (YCR069W), CPR2 (YHR057C), RRD1 (YIL153W)
   enzyme: cyclophilin, encoded by CPR8 (YNR028W), CPR3 (YML078W), CPR1 (YDR155C)
   enzyme: cyclophilin 40, encoded by CPR6 (YLR216C), CPR7 (YJR032W)
   enzyme: peptidyl-prolyl cis-trans isomerase, encoded by ESS1 (YJR017C)
   enzyme: Resistant to Rapamycin Deletion, encoded by RRD2 (YPL152W)
   enzyme: cyclophilin D, encoded by CPR5 (YDR304C)
